MNXR161495: Phospholipid: diacylglycerol acyltransferase (16:1(9Z)/16:0/18:2(9Z,12Z))

Reaction: 1,2-Diacyl-sn-glycerol(16:1(9Z)/16:0) (MNXM1091520) + Phosphatidylethanolamine(18:2(9Z,12Z)/18:2(9Z,12Z)) (MNXM1093887) = 1-18:2(9Z,12Z)-2-lysophosphatidylethanolamine (MNXM1091656) + Triacylglycerol (16:1(9Z)/16:0/18:2(9Z,12Z)) (MNXM1094192)
Not balanced or not checked.

The same reaction in each source database:
- BiGG PLDAGAT_HDE_PALM_LNA_PE_13_c (Phospholipid: diacylglycerol acyltransferase (16:1(9Z)/16:0/18:2(9Z,12Z))): 1-18:2(9Z,12Z)-2-lysophosphatidylethanolamine + Triacylglycerol (16:1(9Z)/16:0/18:2(9Z,12Z)) = 1,2-Diacyl-sn-glycerol(16:1(9Z)/16:0) + Phosphatidylethanolamine(18:2(9Z,12Z)/18:2(9Z,12Z))
